MNXR147331: R01474

Reaction: UDP + Pentosan = UDP-alpha-D-xylose
Not balanced or not checked.
Compounds:
- UDP (MNXM1102128; chebi:58223), C9H11N2O12P2, charge -3, SMILES O=C1C=CN([C@@H]2O[C@H](COP(=O)([O-])OP(=O)([O-])[O-])[C@@H](O)[C@H]2O)C(=O)N1
- Pentosan (MNXM92537; keggC:C06016)
- UDP-alpha-D-xylose (MNXM1363954; chebi:57632), C14H20N2O16P2, charge -2, SMILES O=C1C=CN([C@@H]2O[C@H](COP(=O)([O-])OP(=O)([O-])O[C@H]3OC[C@@H](O)[C@H](O)[C@H]3O)[C@@H](O)[C@H]2O)C(=O)N1

The same reaction in each source database:
- KEGG R01474: UDP-D-xylose <=> Pentosan + UDP
- ModelSEED rxn11558 (R01474): UDP-xylose = UDP + Pentosan
